GLP2R
Organism: Homo sapiens
Identifier: O95838
Protein name: Glucagon-like peptide 2 receptor

Regulation collected from pathway and interaction resources:
1. GCG (Pro-glucagon) activates GLP2R [CellChatDB, CellPhoneDB, CellTalkDB, EMBRACE, Fantom5, Guide2Pharma, HINT, HPMR, HPRD, Ramilowski2015, STRING, Wang, connectomeDB2020, iTALK, scConnect; PMID 9990065, 11738243, 24990862, 33239759, 117]
2. CALM1 (Calmodulin-1) acts on GLP2R [CellTalkDB, Fantom5, HPRD, iTALK; PMID 32196115, 15670850]
3. AR (Androgen receptor) regulates transcription of GLP2R [HTRIdb; PMID 20610535]

Intercellular roles and location: cell surface, extracellular, plasma membrane, plasma membrane transmembrane, receptor, transmembrane